Enzyme: lignostilbene alphabeta-dioxygenase
EC 1.13.11.43
Class: Oxidoreductases > Acting on single donors with incorporation of molecular oxygen (oxygenases) > With incorporation of two atoms of oxygen
Systematic name: 1,2-bis(4-hydroxy-3-methoxyphenyl)ethylene:oxygen oxidoreductase (alphabeta-bond-cleaving)

Reaction
  1,2-bis(4-hydroxy-3-methoxyphenyl)ethylene + O2 = 2 vanillin

Reactions in KEGG
  1,2-Bis(4-hydroxy-3-methoxyphenyl)ethylene + Oxygen <=> 2 4-Hydroxy-3-methoxy-benzaldehyde (R00043)

Substrates
  1,2-bis(4-hydroxy-3-methoxyphenyl)ethylene; O2

Products
  vanillin

Comment
  An iron protein. The enzyme catalyses oxidative cleavage of the interphenyl double bond in the synthetic substrate and lignin-derived stilbenes. It is responsible for the degradation of a diarylpropane-type structure in lignin.

Orthologs
  lignostilbene alphabeta-dioxygenase (lsdB, K28786)

History
  EC 1.13.11.43 created 1992

References
  Kamoda S et al. Purification and some properties of lignostilbene-alphabeta- dioxygenase responsible for the Calpha-Cbeta cleavage of a diarylpropane type lignin model-compound from Pseudomonas sp TMY1009. Agric Biol Chem 53:2757-2761 (1989)
